Organism: Halobacterium salinarum (strain ATCC 700922 / JCM 11081 / NRC-1) (Halobacterium halobium)

Sub-pathway: AMP from IMP
Step 1 of 2: Adenylosuccinate synthetase, gene purA (VNG_1089G), UniProt Q9HQM6, EC 6.3.4.4
  IMP + L-aspartate + GTP = N(6)-(1,2-dicarboxyethyl)-AMP + GDP + phosphate + 2 H(+) [RHEA:15753]
  Cofactors: Mg(2+)
  Location: Cytoplasm
  Function: Plays an important role in the de novo pathway of purine nucleotide biosynthesis. Catalyzes the first committed step in the biosynthesis of AMP from IMP.
  Evidence for the pathway: by sequence model

Pathway: AMP biosynthesis via de novo pathway (purine metabolism) in Halobacterium salinarum (strain ATCC 700922 / JCM 11081 / NRC-1) (Halobacterium halobium).
